Left side:
- L-glutamyl-tRNA(Gln): GENERIC:9684; reactive part 3'-(L-glutamate)adenylyl group (CHEBI:78520)
- ATP [ATP(4−)]: CHEBI:30616; formula C10H12N5O13P3, charge -4; SMILES Nc1ncnc2c1ncn2[C@@H]1O[C@H](COP(=O)([O-])OP(=O)([O-])OP(=O)([O-])[O-])[C@@H](O)[C@H]1O
Right side:
- 5-phospho-L-glutamyl-tRNA(Gln): GENERIC:15032; reactive part 3'-(5-phosphooxy-L-glutamate)adenylyl group (CHEBI:142449)
- ADP [ADP(3−)]: CHEBI:456216; formula C10H12N5O10P2, charge -3; SMILES Nc1ncnc2c1ncn2[C@@H]1O[C@H](COP(=O)([O-])OP(=O)([O-])[O-])[C@@H](O)[C@H]1O
Reaction SMILES (left to right): *P(=O)([O-])OC[C@H]1O[C@@H](N2C=NC3=C2N=CN=C3N)[C@H](O)[C@@H]1OC(=O)[C@@H]([NH3+])CCC(=O)[O-].NC1=NC=NC2=C1N=CN2[C@@H]1O[C@H](COP(=O)([O-])OP(=O)([O-])OP(=O)([O-])[O-])[C@@H](O)[C@H]1O>>*P(=O)([O-])OC[C@H]1O[C@@H](N2C=NC3=C2N=CN=C3N)[C@H](O)[C@@H]1OC(=O)[C@@H]([NH3+])CCC(=O)OP(=O)([O-])[O-].NC1=NC=NC2=C1N=CN2[C@@H]1O[C@H](COP(=O)([O-])OP(=O)([O-])[O-])[C@@H](O)[C@H]1O
Status: approved, chemically balanced.

- Ehrlichia ruminantium (strain Gardel): gatB, Aspartyl/glutamyl-tRNA(Asn/Gln) amidotransferase subunit B (Q5FHD2; by sequence model)
- Ehrlichia ruminantium (strain Welgevonden): gatB, Aspartyl/glutamyl-tRNA(Asn/Gln) amidotransferase subunit B (Q5HBP2; by sequence model)
- Ehrlichia sennetsu (strain ATCC VR-367 / Miyayama) (Neorickettsia sennetsu): gatB, Aspartyl/glutamyl-tRNA(Asn/Gln) amidotransferase subunit B (Q2GEW1; by sequence model)
- Elusimicrobium minutum (strain Pei191): gatB, Aspartyl/glutamyl-tRNA(Asn/Gln) amidotransferase subunit B (B2KE80; by sequence model)
- Endomicrobium trichonymphae: gatB, Aspartyl/glutamyl-tRNA(Asn/Gln) amidotransferase subunit B (B1GZD2; by sequence model)
- Enterococcus faecalis (strain ATCC 700802 / V583): gatB, Aspartyl/glutamyl-tRNA(Asn/Gln) amidotransferase subunit B (Q837V2; by sequence model)
- Eremothecium gossypii (strain ATCC 10895 / CBS 109.51 / FGSC 9923 / NRRL Y-1056) (Yeast) (Ashbya gossypii): PET112, Glutamyl-tRNA(Gln) amidotransferase subunit B, mitochondrial (Q751Q9; by sequence model)
- Erythrobacter litoralis (strain HTCC2594): gatB, Aspartyl/glutamyl-tRNA(Asn/Gln) amidotransferase subunit B (Q2ND71; by sequence model)
- Finegoldia magna (strain ATCC 29328 / DSM 20472 / WAL 2508) (Peptostreptococcus magnus): gatB, Aspartyl/glutamyl-tRNA(Asn/Gln) amidotransferase subunit B (B0RZW3; by sequence model)
- Francisella tularensis subsp. holarctica (strain FTNF002-00 / FTA): gatB, Aspartyl/glutamyl-tRNA(Asn/Gln) amidotransferase subunit B (A7NEM0; by sequence model)
- Francisella tularensis subsp. holarctica (strain LVS): gatB, Aspartyl/glutamyl-tRNA(Asn/Gln) amidotransferase subunit B (Q2A1D9; by sequence model)
- Francisella tularensis subsp. holarctica (strain OSU18): gatB, Aspartyl/glutamyl-tRNA(Asn/Gln) amidotransferase subunit B (Q0BK41; by sequence model)
- Francisella tularensis subsp. mediasiatica (strain FSC147): gatB, Aspartyl/glutamyl-tRNA(Asn/Gln) amidotransferase subunit B (B2SEM7; by sequence model)
- Francisella tularensis subsp. novicida (strain ATCC 15482 / CCUG 33449 / U112): gatB, Aspartyl/glutamyl-tRNA(Asn/Gln) amidotransferase subunit B (A0Q8I1; by sequence model)
- Francisella tularensis subsp. tularensis (strain FSC 198): gatB, Aspartyl/glutamyl-tRNA(Asn/Gln) amidotransferase subunit B (Q14K48; by sequence model)
- Francisella tularensis subsp. tularensis (strain SCHU S4 / Schu 4): gatB, Aspartyl/glutamyl-tRNA(Asn/Gln) amidotransferase subunit B (Q5NIP5; by sequence model)
- Francisella tularensis subsp. tularensis (strain WY96-3418): gatB, Aspartyl/glutamyl-tRNA(Asn/Gln) amidotransferase subunit B (A4IVY4; by sequence model)
- Frankia casuarinae (strain DSM 45818 / CECT 9043 / HFP020203 / CcI3): gatB, Aspartyl/glutamyl-tRNA(Asn/Gln) amidotransferase subunit B (Q2J6U8; by sequence model)
- Fusarium vanettenii (strain ATCC MYA-4622 / CBS 123669 / FGSC 9596 / NRRL 45880 / 77-13-4) (Fusarium solani subsp. pisi): NECHADRAFT_39102, Glutamyl-tRNA(Gln) amidotransferase subunit B, mitochondrial (C7YPY3; by sequence model)
- Fusobacterium nucleatum subsp. nucleatum (strain ATCC 25586 / DSM 15643 / BCRC 10681 / CIP 101130 / JCM 8532 / KCTC 2640 / LMG 13131 / VPI 4355): gatB, Aspartyl/glutamyl-tRNA(Asn/Gln) amidotransferase subunit B (Q8R680; by sequence model)
- Geobacillus kaustophilus (strain HTA426): gatB, Aspartyl/glutamyl-tRNA(Asn/Gln) amidotransferase subunit B (Q5L3B2; by sequence model)
- Geobacillus stearothermophilus (Bacillus stearothermophilus): gatB, Aspartyl/glutamyl-tRNA(Asn/Gln) amidotransferase subunit B (Q93LE1; by sequence model)
- Geobacillus thermodenitrificans (strain NG80-2): gatB, Aspartyl/glutamyl-tRNA(Asn/Gln) amidotransferase subunit B (A4IJZ3; by sequence model)
- Geobacter metallireducens (strain ATCC 53774 / DSM 7210 / GS-15): gatB, Aspartyl/glutamyl-tRNA(Asn/Gln) amidotransferase subunit B (Q39ZK2; by sequence model)
- Geobacter sp. (strain M21): gatB, Aspartyl/glutamyl-tRNA(Asn/Gln) amidotransferase subunit B (C6E6Z3; by sequence model)
- Geobacter sulfurreducens (strain ATCC 51573 / DSM 12127 / PCA): gatB, Aspartyl/glutamyl-tRNA(Asn/Gln) amidotransferase subunit B (P61343; by sequence model)
- Geotalea daltonii (strain DSM 22248 / JCM 15807 / FRC-32) (Geobacter daltonii): gatB, Aspartyl/glutamyl-tRNA(Asn/Gln) amidotransferase subunit B (B9LZ19; by sequence model)
- Geotalea uraniireducens (strain Rf4) (Geobacter uraniireducens): gatB, Aspartyl/glutamyl-tRNA(Asn/Gln) amidotransferase subunit B (A5G9J8; by sequence model)
- Gillisella ampelina (strain ATCC BAA-846 / DSM 112012 / S4) (Agrobacterium vitis): gatB, Aspartyl/glutamyl-tRNA(Asn/Gln) amidotransferase subunit B (B9JVJ7; by sequence model)
- Gloeobacter violaceus (strain ATCC 29082 / PCC 7421): gatB, Aspartyl/glutamyl-tRNA(Asn/Gln) amidotransferase subunit B (Q7NI42; by sequence model)
- Gloeothece citriformis (strain PCC 7424) (Cyanothece sp. (strain PCC 7424)): gatB, Aspartyl/glutamyl-tRNA(Asn/Gln) amidotransferase subunit B (B7KGN0; by sequence model)
- Gluconobacter oxydans (strain 621H) (Gluconobacter suboxydans): gatB, Aspartyl/glutamyl-tRNA(Asn/Gln) amidotransferase subunit B (Q5FND4; by sequence model)
- Granulibacter bethesdensis (strain ATCC BAA-1260 / CGDNIH1): gatB, Aspartyl/glutamyl-tRNA(Asn/Gln) amidotransferase subunit B (Q0BTK1; by sequence model)
- Hahella chejuensis (strain KCTC 2396): gatB, Aspartyl/glutamyl-tRNA(Asn/Gln) amidotransferase subunit B (Q2SBG4; by sequence model)
- Halalkalibacterium halodurans (strain ATCC BAA-125 / DSM 18197 / FERM 7344 / JCM 9153 / C-125) (Bacillus halodurans): gatB, Aspartyl/glutamyl-tRNA(Asn/Gln) amidotransferase subunit B (Q9Z9X0; by sequence model)
- Haloarcula marismortui (strain ATCC 43049 / DSM 3752 / JCM 8966 / VKM B-1809) (Halobacterium marismortui): gatB, Aspartyl/glutamyl-tRNA(Asn/Gln) amidotransferase subunit B (Q5V1P6; by sequence model)
- Halobacterium salinarum (strain ATCC 700922 / JCM 11081 / NRC-1) (Halobacterium halobium): gatB, Aspartyl/glutamyl-tRNA(Asn/Gln) amidotransferase subunit B (Q9HS93; by sequence model)
- Haloquadratum walsbyi (strain DSM 16790 / HBSQ001): gatB, Aspartyl/glutamyl-tRNA(Asn/Gln) amidotransferase subunit B (Q18KP9; by sequence model)
- Halorhodospira halophila (strain DSM 244 / SL1) (Ectothiorhodospira halophila (strain DSM 244 / SL1)): gatB, Aspartyl/glutamyl-tRNA(Asn/Gln) amidotransferase subunit B (A1WVR6; by sequence model)
- Helicobacter hepaticus (strain ATCC 51449 / 3B1): gatB, Aspartyl/glutamyl-tRNA(Asn/Gln) amidotransferase subunit B (Q7VI13; by sequence model)
- Helicobacter pylori (strain ATCC 700392 / 26695) (Campylobacter pylori): gatB, Aspartyl/glutamyl-tRNA(Asn/Gln) amidotransferase subunit B (O25372; by sequence model)
- Helicobacter pylori (strain HPAG1): gatB, Aspartyl/glutamyl-tRNA(Asn/Gln) amidotransferase subunit B (Q1CTL2; by sequence model)
- Helicobacter pylori (strain J99 / ATCC 700824) (Campylobacter pylori J99): gatB, Aspartyl/glutamyl-tRNA(Asn/Gln) amidotransferase subunit B (Q9ZLH6; by sequence model)
- Herminiimonas arsenicoxydans: gatB, Aspartyl/glutamyl-tRNA(Asn/Gln) amidotransferase subunit B (A4G1L3; by sequence model)
- Herpetosiphon aurantiacus (strain ATCC 23779 / DSM 785 / 114-95): gatB, Aspartyl/glutamyl-tRNA(Asn/Gln) amidotransferase subunit B (A9B5C4; by sequence model)
- Homo sapiens (Human): GATB, Glutamyl-tRNA(Gln) amidotransferase subunit B, mitochondrial (O75879; by sequence model)
- Hydrogenovibrio crunogenus (strain DSM 25203 / XCL-2) (Thiomicrospira crunogena): gatB, Aspartyl/glutamyl-tRNA(Asn/Gln) amidotransferase subunit B (Q31F54; by sequence model)
- Jannaschia sp. (strain CCS1): gatB, Aspartyl/glutamyl-tRNA(Asn/Gln) amidotransferase subunit B (Q28R79; by sequence model)
- Janthinobacterium sp. (strain Marseille) (Minibacterium massiliensis): gatB, Aspartyl/glutamyl-tRNA(Asn/Gln) amidotransferase subunit B (A6SUD6; by sequence model)
- Kineococcus radiotolerans (strain ATCC BAA-149 / DSM 14245 / SRS30216): gatB, Aspartyl/glutamyl-tRNA(Asn/Gln) amidotransferase subunit B (A6W7L8; by sequence model)
- Kluyveromyces lactis (strain ATCC 8585 / CBS 2359 / DSM 70799 / NBRC 1267 / NRRL Y-1140 / WM37) (Yeast) (Candida sphaerica): PET112, Glutamyl-tRNA(Gln) amidotransferase subunit B, mitochondrial (Q6CMF5; by sequence model)
- Komagataella phaffii (strain GS115 / ATCC 20864) (Yeast) (Pichia pastoris): PET112, Glutamyl-tRNA(Gln) amidotransferase subunit B, mitochondrial (C4R8P2; by sequence model)
- Laccaria bicolor (strain S238N-H82 / ATCC MYA-4686) (Bicoloured deceiver) (Laccaria laccata var. bicolor): LACBIDRAFT_231681, Glutamyl-tRNA(Gln) amidotransferase subunit B, mitochondrial (B0CXE1; by sequence model)
- Lachancea thermotolerans (strain ATCC 56472 / CBS 6340 / NRRL Y-8284) (Yeast) (Kluyveromyces thermotolerans): PET112, Glutamyl-tRNA(Gln) amidotransferase subunit B, mitochondrial (C5DE55; by sequence model)
- Lachnoclostridium phytofermentans (strain ATCC 700394 / DSM 18823 / ISDg) (Clostridium phytofermentans): gatB, Aspartyl/glutamyl-tRNA(Asn/Gln) amidotransferase subunit B (A9KJ27; by sequence model)
- Lachnospira eligens (strain ATCC 27750 / DSM 3376 / VPI C15-48 / C15-B4) (Eubacterium eligens): gatB, Aspartyl/glutamyl-tRNA(Asn/Gln) amidotransferase subunit B (C4Z3J5; by sequence model)
- Lacticaseibacillus casei (strain BL23) (Lactobacillus casei): gatB, Aspartyl/glutamyl-tRNA(Asn/Gln) amidotransferase subunit B (B3WD58; by sequence model)
- Lacticaseibacillus paracasei (strain ATCC 334 / BCRC 17002 / CCUG 31169 / CIP 107868 / KCTC 3260 / NRRL B-441) (Lactobacillus paracasei): gatB, Aspartyl/glutamyl-tRNA(Asn/Gln) amidotransferase subunit B (Q03AB9; by sequence model)
- Lactiplantibacillus plantarum (strain ATCC BAA-793 / NCIMB 8826 / WCFS1) (Lactobacillus plantarum): gatB, Aspartyl/glutamyl-tRNA(Asn/Gln) amidotransferase subunit B (Q88XP6; by sequence model)
- Lactobacillus acidophilus (strain ATCC 700396 / NCK56 / N2 / NCFM): gatB, Aspartyl/glutamyl-tRNA(Asn/Gln) amidotransferase subunit B (Q5FLL0; by sequence model)
- Lactobacillus delbrueckii subsp. bulgaricus (strain ATCC 11842 / DSM 20081 / BCRC 10696 / JCM 1002 / NBRC 13953 / NCIMB 11778 / NCTC 12712 / WDCM 00102 / Lb 14): gatB, Aspartyl/glutamyl-tRNA(Asn/Gln) amidotransferase subunit B (Q1GBF3; by sequence model)
- Lactobacillus delbrueckii subsp. bulgaricus (strain ATCC BAA-365 / Lb-18): gatB, Aspartyl/glutamyl-tRNA(Asn/Gln) amidotransferase subunit B (Q04BV6; by sequence model)
- Lactobacillus gasseri (strain ATCC 33323 / DSM 20243 / BCRC 14619 / CIP 102991 / JCM 1131 / KCTC 3163 / NCIMB 11718 / NCTC 13722 / AM63): gatB, Aspartyl/glutamyl-tRNA(Asn/Gln) amidotransferase subunit B (Q041K6; by sequence model)
- Lactobacillus helveticus (strain DPC 4571): gatB, Aspartyl/glutamyl-tRNA(Asn/Gln) amidotransferase subunit B (A8YTZ7; by sequence model)
- Lactobacillus johnsonii (strain CNCM I-12250 / La1 / NCC 533): gatB, Aspartyl/glutamyl-tRNA(Asn/Gln) amidotransferase subunit B (P61344; by sequence model)
- Lactococcus lactis subsp. cremoris (strain MG1363): gatB, Aspartyl/glutamyl-tRNA(Asn/Gln) amidotransferase subunit B (A2RHP6; by sequence model)
- Lactococcus lactis subsp. cremoris (strain SK11): gatB, Aspartyl/glutamyl-tRNA(Asn/Gln) amidotransferase subunit B (Q032T2; by sequence model)
- Lactococcus lactis subsp. lactis (strain IL1403) (Streptococcus lactis): gatB, Aspartyl/glutamyl-tRNA(Asn/Gln) amidotransferase subunit B (Q9CJ41; by sequence model)
- Laribacter hongkongensis (strain HLHK9): gatB, Aspartyl/glutamyl-tRNA(Asn/Gln) amidotransferase subunit B (C1D5M8; by sequence model)
- Latilactobacillus sakei subsp. sakei (strain 23K) (Lactobacillus sakei subsp. sakei): gatB, Aspartyl/glutamyl-tRNA(Asn/Gln) amidotransferase subunit B (Q38VD0; by sequence model)
- Lawsonia intracellularis (strain PHE/MN1-00): gatB, Aspartyl/glutamyl-tRNA(Asn/Gln) amidotransferase subunit B (Q1MPL6; by sequence model)
- Legionella pneumophila (strain Corby): gatB, Aspartyl/glutamyl-tRNA(Asn/Gln) amidotransferase subunit B (A5ICP3; by sequence model)
- Legionella pneumophila (strain Lens): gatB, Aspartyl/glutamyl-tRNA(Asn/Gln) amidotransferase subunit B (Q5WVV9; by sequence model)
- Legionella pneumophila (strain Paris): gatB, Aspartyl/glutamyl-tRNA(Asn/Gln) amidotransferase subunit B (Q5X4H4; by sequence model)
- Legionella pneumophila subsp. pneumophila (strain Philadelphia 1 / ATCC 33152 / DSM 7513): gatB, Aspartyl/glutamyl-tRNA(Asn/Gln) amidotransferase subunit B (Q5ZUQ6; by sequence model)
- Leifsonia xyli subsp. xyli (strain CTCB07): gatB, Aspartyl/glutamyl-tRNA(Asn/Gln) amidotransferase subunit B (Q6AEE9; by sequence model)
- Leptospira biflexa serovar Patoc (strain Patoc 1 / ATCC 23582 / Paris): gatB, Aspartyl/glutamyl-tRNA(Asn/Gln) amidotransferase subunit B (B0SNZ7; by sequence model)
- Leptospira biflexa serovar Patoc (strain Patoc 1 / Ames): gatB, Aspartyl/glutamyl-tRNA(Asn/Gln) amidotransferase subunit B (B0SFE8; by sequence model)
- Leptospira borgpetersenii serovar Hardjo-bovis (strain JB197): gatB, Aspartyl/glutamyl-tRNA(Asn/Gln) amidotransferase subunit B (Q04PH9; by sequence model)
- Leptospira borgpetersenii serovar Hardjo-bovis (strain L550): gatB, Aspartyl/glutamyl-tRNA(Asn/Gln) amidotransferase subunit B (Q055U6; by sequence model)
- Leptospira interrogans serogroup Icterohaemorrhagiae serovar Lai (strain 56601): gatB, Aspartyl/glutamyl-tRNA(Asn/Gln) amidotransferase subunit B (Q8F9D9; by sequence model)
- Leptospira interrogans serogroup Icterohaemorrhagiae serovar copenhageni (strain Fiocruz L1-130): gatB, Aspartyl/glutamyl-tRNA(Asn/Gln) amidotransferase subunit B (Q72VS5; by sequence model)
- Levilactobacillus brevis (strain ATCC 367 / BCRC 12310 / CIP 105137 / JCM 1170 / LMG 11437 / NCIMB 947 / NCTC 947) (Lactobacillus brevis): gatB, Aspartyl/glutamyl-tRNA(Asn/Gln) amidotransferase subunit B (Q03Q17; by sequence model)
- Ligilactobacillus salivarius (strain UCC118) (Lactobacillus salivarius): gatB, Aspartyl/glutamyl-tRNA(Asn/Gln) amidotransferase subunit B (Q1WSI0; by sequence model)
- Limosilactobacillus fermentum (strain NBRC 3956 / LMG 18251) (Lactobacillus fermentum): gatB, Aspartyl/glutamyl-tRNA(Asn/Gln) amidotransferase subunit B (B2GDS5; by sequence model)
- Limosilactobacillus reuteri (strain DSM 20016) (Lactobacillus reuteri): gatB, Aspartyl/glutamyl-tRNA(Asn/Gln) amidotransferase subunit B (A5VLG2; by sequence model)
- Limosilactobacillus reuteri subsp. reuteri (strain JCM 1112) (Lactobacillus reuteri): gatB, Aspartyl/glutamyl-tRNA(Asn/Gln) amidotransferase subunit B (B2G8T5; by sequence model)
- Listeria innocua serovar 6a (strain ATCC BAA-680 / CLIP 11262): gatB, Aspartyl/glutamyl-tRNA(Asn/Gln) amidotransferase subunit B (Q92AQ4; by sequence model)
- Listeria monocytogenes serotype 4a (strain HCC23): gatB, Aspartyl/glutamyl-tRNA(Asn/Gln) amidotransferase subunit B (B8DFG9; by sequence model)
- Listeria monocytogenes serotype 4b (strain CLIP80459): gatB, Aspartyl/glutamyl-tRNA(Asn/Gln) amidotransferase subunit B (C1KW53; by sequence model)
- Listeria monocytogenes serotype 4b (strain F2365): gatB, Aspartyl/glutamyl-tRNA(Asn/Gln) amidotransferase subunit B (Q71YR4; by sequence model)
- Listeria monocytogenes serovar 1/2a (strain ATCC BAA-679 / EGD-e): gatB, Aspartyl/glutamyl-tRNA(Asn/Gln) amidotransferase subunit B (Q8Y6D3; by sequence model)
- Listeria welshimeri serovar 6b (strain ATCC 35897 / DSM 20650 / CCUG 15529 / CIP 8149 / NCTC 11857 / SLCC 5334 / V8): gatB, Aspartyl/glutamyl-tRNA(Asn/Gln) amidotransferase subunit B (A0AJK7; by sequence model)
- Lodderomyces elongisporus (strain ATCC 11503 / CBS 2605 / JCM 1781 / NBRC 1676 / NRRL YB-4239) (Yeast) (Saccharomyces elongisporus): PET112, Glutamyl-tRNA(Gln) amidotransferase subunit B, mitochondrial (A5DWJ3; by sequence model)
- Lysinibacillus sphaericus (strain C3-41): gatB, Aspartyl/glutamyl-tRNA(Asn/Gln) amidotransferase subunit B (B1HTX0; by sequence model)
- Macrococcoides caseolyticum (strain JCSC5402) (Macrococcus caseolyticus): gatB, Aspartyl/glutamyl-tRNA(Asn/Gln) amidotransferase subunit B (B9E825; by sequence model)
- Malacoplasma penetrans (strain HF-2) (Mycoplasma penetrans): gatB, Aspartyl/glutamyl-tRNA(Asn/Gln) amidotransferase subunit B (Q8EWJ2; by sequence model)
- Marinobacter nauticus (strain ATCC 700491 / DSM 11845 / VT8) (Marinobacter aquaeolei): gatB, Aspartyl/glutamyl-tRNA(Asn/Gln) amidotransferase subunit B (A1U487; by sequence model)
- Marinomonas sp. (strain MWYL1): gatB, Aspartyl/glutamyl-tRNA(Asn/Gln) amidotransferase subunit B (A6VWM9; by sequence model)
- Mesoplasma florum (strain ATCC 33453 / NBRC 100688 / NCTC 11704 / L1) (Acholeplasma florum): gatB, Aspartyl/glutamyl-tRNA(Asn/Gln) amidotransferase subunit B (Q6F1V4; by sequence model)
- Mesorhizobium japonicum (strain LMG 29417 / CECT 9101 / MAFF 303099) (Mesorhizobium loti (strain MAFF 303099)): gatB, Aspartyl/glutamyl-tRNA(Asn/Gln) amidotransferase subunit B (Q98ND3; by sequence model)
- Methanobrevibacter smithii (strain ATCC 35061 / DSM 861 / OCM 144 / PS): gatB, Aspartyl/glutamyl-tRNA(Asn/Gln) amidotransferase subunit B (A5UM78; by sequence model)
- Methanocaldococcus jannaschii (strain ATCC 43067 / DSM 2661 / JAL-1 / JCM 10045 / NBRC 100440) (Methanococcus jannaschii): gatB, Aspartyl/glutamyl-tRNA(Asn/Gln) amidotransferase subunit B (Q57624; by sequence model)
- Methanococcoides burtonii (strain DSM 6242 / NBRC 107633 / OCM 468 / ACE-M): gatB, Aspartyl/glutamyl-tRNA(Asn/Gln) amidotransferase subunit B (Q12VH2; by sequence model)
- Methanococcus aeolicus (strain ATCC BAA-1280 / DSM 17508 / OCM 812 / Nankai-3): gatB, Aspartyl/glutamyl-tRNA(Asn/Gln) amidotransferase subunit B (A6UU57; by sequence model)
- Methanococcus maripaludis (strain C5 / ATCC BAA-1333): gatB, Aspartyl/glutamyl-tRNA(Asn/Gln) amidotransferase subunit B (A4FXX9; by sequence model)
- Methanococcus maripaludis (strain C6 / ATCC BAA-1332): gatB, Aspartyl/glutamyl-tRNA(Asn/Gln) amidotransferase subunit B (A9AAZ8; by sequence model)
- Methanococcus maripaludis (strain C7 / ATCC BAA-1331): gatB, Aspartyl/glutamyl-tRNA(Asn/Gln) amidotransferase subunit B (A6VFN7; by sequence model)
- Methanococcus maripaludis (strain DSM 14266 / JCM 13030 / NBRC 101832 / S2 / LL): gatB, Aspartyl/glutamyl-tRNA(Asn/Gln) amidotransferase subunit B (P61350; by sequence model)
- Methanococcus vannielii (strain ATCC 35089 / DSM 1224 / JCM 13029 / OCM 148 / SB): gatB, Aspartyl/glutamyl-tRNA(Asn/Gln) amidotransferase subunit B (A6UNT0; by sequence model)
- Methanopyrus kandleri (strain AV19 / DSM 6324 / JCM 9639 / NBRC 100938): gatB, Aspartyl/glutamyl-tRNA(Asn/Gln) amidotransferase subunit B (Q8TWS2; by sequence model)
- Methanoregula boonei (strain DSM 21154 / JCM 14090 / 6A8): gatB, Aspartyl/glutamyl-tRNA(Asn/Gln) amidotransferase subunit B (A7I6L5; by sequence model)
- Methanosarcina acetivorans (strain ATCC 35395 / DSM 2834 / JCM 12185 / C2A): gatB, Aspartyl/glutamyl-tRNA(Asn/Gln) amidotransferase subunit B (Q8THJ0; by sequence model)
- Methanosarcina barkeri (strain Fusaro / DSM 804): gatB, Aspartyl/glutamyl-tRNA(Asn/Gln) amidotransferase subunit B (Q46E34; by sequence model)
- Methanosarcina mazei (strain ATCC BAA-159 / DSM 3647 / Goe1 / Go1 / JCM 11833 / OCM 88) (Methanosarcina frisia): gatB, Aspartyl/glutamyl-tRNA(Asn/Gln) amidotransferase subunit B (Q8PXJ0; by sequence model)
- Methanosphaera stadtmanae (strain ATCC 43021 / DSM 3091 / JCM 11832 / MCB-3): gatB, Aspartyl/glutamyl-tRNA(Asn/Gln) amidotransferase subunit B (Q2NHE8; by sequence model)
- Methanospirillum hungatei JF-1 (strain ATCC 27890 / DSM 864 / NBRC 100397 / JF-1): gatB, Aspartyl/glutamyl-tRNA(Asn/Gln) amidotransferase subunit B (Q2FQM1; by sequence model)
- Methanothermobacter thermautotrophicus (strain ATCC 29096 / DSM 1053 / JCM 10044 / NBRC 100330 / Delta H) (Methanobacterium thermoautotrophicum): gatB, Aspartyl/glutamyl-tRNA(Asn/Gln) amidotransferase subunit B (O27341; by sequence model)
- Methylacidiphilum infernorum (isolate V4) (Methylokorus infernorum (strain V4)): gatB, Aspartyl/glutamyl-tRNA(Asn/Gln) amidotransferase subunit B (B3DWT5; by sequence model)
- Methylobacillus flagellatus (strain ATCC 51484 / DSM 6875 / VKM B-1610 / KT): gatB, Aspartyl/glutamyl-tRNA(Asn/Gln) amidotransferase subunit B (Q1GYD4; by sequence model)
- Methylobacterium nodulans (strain LMG 21967 / CNCM I-2342 / ORS 2060): gatB, Aspartyl/glutamyl-tRNA(Asn/Gln) amidotransferase subunit B (B8IL55; by sequence model)
- Methylobacterium radiotolerans (strain ATCC 27329 / DSM 1819 / JCM 2831 / NBRC 15690 / NCIMB 10815 / 0-1): gatB, Aspartyl/glutamyl-tRNA(Asn/Gln) amidotransferase subunit B (B1LUB2; by sequence model)
- Methylobacterium sp. (strain 4-46): gatB, Aspartyl/glutamyl-tRNA(Asn/Gln) amidotransferase subunit B (B0UHC4; by sequence model)
- Methylocella silvestris (strain DSM 15510 / CIP 108128 / LMG 27833 / NCIMB 13906 / BL2): gatB, Aspartyl/glutamyl-tRNA(Asn/Gln) amidotransferase subunit B (B8EPC0; by sequence model)
- Methylococcus capsulatus (strain ATCC 33009 / NCIMB 11132 / Bath): gatB, Aspartyl/glutamyl-tRNA(Asn/Gln) amidotransferase subunit B (Q60CK9; by sequence model)
- Methylorubrum extorquens (strain CM4 / NCIMB 13688) (Methylobacterium extorquens): gatB, Aspartyl/glutamyl-tRNA(Asn/Gln) amidotransferase subunit B (B7KTR5; by sequence model)
- Methylorubrum extorquens (strain PA1) (Methylobacterium extorquens): gatB, Aspartyl/glutamyl-tRNA(Asn/Gln) amidotransferase subunit B (A9VWZ8; by sequence model)
- Methylorubrum populi (strain ATCC BAA-705 / NCIMB 13946 / BJ001) (Methylobacterium populi): gatB, Aspartyl/glutamyl-tRNA(Asn/Gln) amidotransferase subunit B (B1ZIK6; by sequence model)
- Meyerozyma guilliermondii (strain ATCC 6260 / CBS 566 / DSM 6381 / JCM 1539 / NBRC 10279 / NRRL Y-324) (Yeast) (Candida guilliermondii): PET112, Glutamyl-tRNA(Gln) amidotransferase subunit B, mitochondrial (A5DE65; by sequence model)
- Micromonas commoda (Picoplanktonic green alga): GATB1, Glutamyl-tRNA(Gln) amidotransferase subunit B-1, chloroplastic/mitochondrial (C1E9T6; by sequence model); GATB2, Glutamyl-tRNA(Gln) amidotransferase subunit B-2, chloroplastic/mitochondrial (C1FJ20; by sequence model)
- Micromonas pusilla (strain CCMP1545) (Picoplanktonic green alga): GATB1, Glutamyl-tRNA(Gln) amidotransferase subunit B-1, chloroplastic/mitochondrial (C1MIE8; by sequence model); GATB2, Glutamyl-tRNA(Gln) amidotransferase subunit B-2, chloroplastic/mitochondrial (C1N138; by sequence model)
- Moorella thermoacetica (strain ATCC 39073 / JCM 9320): gatB, Aspartyl/glutamyl-tRNA(Asn/Gln) amidotransferase subunit B (Q2RGY5; by sequence model)
- Moraxella catarrhalis (Branhamella catarrhalis): gatB, Aspartyl/glutamyl-tRNA(Asn/Gln) amidotransferase subunit B (Q49092; by sequence model)
- Mus musculus (Mouse): Gatb, Glutamyl-tRNA(Gln) amidotransferase subunit B, mitochondrial (Q99JT1; by sequence model)
- Mycobacterium avium (strain 104): gatB, Aspartyl/glutamyl-tRNA(Asn/Gln) amidotransferase subunit B (A0QJD1; by sequence model)
- Mycobacterium bovis (strain ATCC BAA-935 / AF2122/97): gatB, Aspartyl/glutamyl-tRNA(Asn/Gln) amidotransferase subunit B (P64200; by sequence model)
- Mycobacterium bovis (strain BCG / Pasteur 1173P2): gatB, Aspartyl/glutamyl-tRNA(Asn/Gln) amidotransferase subunit B (A1KN04; by sequence model)
- Mycobacterium bovis (strain BCG / Tokyo 172 / ATCC 35737 / TMC 1019): gatB, Aspartyl/glutamyl-tRNA(Asn/Gln) amidotransferase subunit B (C1AGC5; by sequence model)
- Mycobacterium leprae (strain Br4923): gatB, Aspartyl/glutamyl-tRNA(Asn/Gln) amidotransferase subunit B (B8ZS22; by sequence model)
- Mycobacterium leprae (strain TN): gatB, Aspartyl/glutamyl-tRNA(Asn/Gln) amidotransferase subunit B (O33107; by sequence model)
- Mycobacterium sp. (strain JLS): gatB, Aspartyl/glutamyl-tRNA(Asn/Gln) amidotransferase subunit B (A3PXN5; by sequence model)
- Mycobacterium sp. (strain KMS): gatB, Aspartyl/glutamyl-tRNA(Asn/Gln) amidotransferase subunit B (A1UE81; by sequence model)
- Mycobacterium sp. (strain MCS): gatB, Aspartyl/glutamyl-tRNA(Asn/Gln) amidotransferase subunit B (Q1BAT1; by sequence model)
- Mycobacterium tuberculosis (strain ATCC 25177 / H37Ra): gatB, Aspartyl/glutamyl-tRNA(Asn/Gln) amidotransferase subunit B (A5U721; by sequence model)
- Mycobacterium tuberculosis (strain ATCC 25618 / H37Rv): gatB, Aspartyl/glutamyl-tRNA(Asn/Gln) amidotransferase subunit B (P9WN61; by sequence model)
- Mycobacterium tuberculosis (strain CDC 1551 / Oshkosh): gatB, Aspartyl/glutamyl-tRNA(Asn/Gln) amidotransferase subunit B (P9WN60; by sequence model)
- Mycolicibacterium paratuberculosis (strain ATCC BAA-968 / K-10) (Mycobacterium paratuberculosis): gatB, Aspartyl/glutamyl-tRNA(Asn/Gln) amidotransferase subunit B (P61346; by sequence model)
- Mycolicibacterium smegmatis (strain ATCC 700084 / mc(2)155) (Mycobacterium smegmatis): gatB, Aspartyl/glutamyl-tRNA(Asn/Gln) amidotransferase subunit B (A0QUX1; by sequence model)
- Mycoplasma capricolum subsp. capricolum (strain California kid / ATCC 27343 / NCTC 10154): gatB, Aspartyl/glutamyl-tRNA(Asn/Gln) amidotransferase subunit B (Q2SRE4; by sequence model)
- Mycoplasma mobile (strain ATCC 43663 / 163K / NCTC 11711) (Mesomycoplasma mobile): gatB, Aspartyl/glutamyl-tRNA(Asn/Gln) amidotransferase subunit B (Q6KHR6; by sequence model)
- Mycoplasma mycoides subsp. mycoides SC (strain CCUG 32753 / NCTC 10114 / PG1): gatB, Aspartyl/glutamyl-tRNA(Asn/Gln) amidotransferase subunit B (P61345; by sequence model)
- Mycoplasmoides gallisepticum (strain R(low / passage 15 / clone 2)) (Mycoplasma gallisepticum): gatB, Aspartyl/glutamyl-tRNA(Asn/Gln) amidotransferase subunit B (Q7NAN0; by sequence model)
- Mycoplasmoides genitalium (strain ATCC 33530 / DSM 19775 / NCTC 10195 / G37) (Mycoplasma genitalium): gatB, Aspartyl/glutamyl-tRNA(Asn/Gln) amidotransferase subunit B (P47346; by sequence model)
- Mycoplasmoides pneumoniae (strain ATCC 29342 / M129 / Subtype 1) (Mycoplasma pneumoniae): gatB, Aspartyl/glutamyl-tRNA(Asn/Gln) amidotransferase subunit B (P75533; by sequence model)
- Mycoplasmopsis agalactiae (strain NCTC 10123 / CIP 59.7 / PG2) (Mycoplasma agalactiae): gatB, Aspartyl/glutamyl-tRNA(Asn/Gln) amidotransferase subunit B (A5IZF7; by sequence model)
- Mycoplasmopsis pulmonis (strain UAB CTIP) (Mycoplasma pulmonis): gatB, Aspartyl/glutamyl-tRNA(Asn/Gln) amidotransferase subunit B (Q98R09; by sequence model)
- Mycoplasmopsis synoviae (strain 53) (Mycoplasma synoviae): gatB, Aspartyl/glutamyl-tRNA(Asn/Gln) amidotransferase subunit B (Q4A6V9; by sequence model)
- Mycosarcoma maydis (Corn smut fungus) (Ustilago maydis): UMAG_10688, Glutamyl-tRNA(Gln) amidotransferase subunit B, mitochondrial (Q4P525; by sequence model)
- Myxococcus xanthus (strain DK1622): gatB, Aspartyl/glutamyl-tRNA(Asn/Gln) amidotransferase subunit B (Q1DCA2; by sequence model)
- Naegleria gruberi (Amoeba): NAEGRDRAFT_36099, Glutamyl-tRNA(Gln) amidotransferase subunit B, mitochondrial (D2V9W6; by sequence model)
- Natronomonas pharaonis (strain ATCC 35678 / DSM 2160 / CIP 103997 / JCM 8858 / NBRC 14720 / NCIMB 2260 / Gabara) (Halobacterium pharaonis): gatB, Aspartyl/glutamyl-tRNA(Asn/Gln) amidotransferase subunit B (Q3IT33; by sequence model)
- Neisseria gonorrhoeae (strain ATCC 700825 / FA 1090): gatB, Aspartyl/glutamyl-tRNA(Asn/Gln) amidotransferase subunit B (Q5F8V0; by sequence model)
- Neisseria gonorrhoeae (strain NCCP11945): gatB, Aspartyl/glutamyl-tRNA(Asn/Gln) amidotransferase subunit B (B4RM87; by sequence model)
- Neisseria meningitidis serogroup A / serotype 4A (strain DSM 15465 / Z2491): gatB, Aspartyl/glutamyl-tRNA(Asn/Gln) amidotransferase subunit B (Q9JTZ3; by sequence model)
- Neisseria meningitidis serogroup B (strain ATCC BAA-335 / MC58): gatB, Aspartyl/glutamyl-tRNA(Asn/Gln) amidotransferase subunit B (Q9JYZ7; by sequence model)
- Neisseria meningitidis serogroup C (strain 053442): gatB, Aspartyl/glutamyl-tRNA(Asn/Gln) amidotransferase subunit B (A9M005; by sequence model)
- Neisseria meningitidis serogroup C / serotype 2a (strain ATCC 700532 / DSM 15464 / FAM18): gatB, Aspartyl/glutamyl-tRNA(Asn/Gln) amidotransferase subunit B (A1KUI0; by sequence model)
- Neurospora crassa (strain ATCC 24698 / 74-OR23-1A / CBS 708.71 / DSM 1257 / FGSC 987): NCU09025, Glutamyl-tRNA(Gln) amidotransferase subunit B, mitochondrial (Q7S2V0; by sequence model)
- Nitratidesulfovibrio vulgaris (strain ATCC 29579 / DSM 644 / CCUG 34227 / NCIMB 8303 / VKM B-1760 / Hildenborough) (Desulfovibrio vulgaris): gatB, Aspartyl/glutamyl-tRNA(Asn/Gln) amidotransferase subunit B (Q72AV5; by sequence model)
- Nitratidesulfovibrio vulgaris (strain DP4) (Desulfovibrio vulgaris): gatB, Aspartyl/glutamyl-tRNA(Asn/Gln) amidotransferase subunit B (A1VCY2; by sequence model)
- Nitratidesulfovibrio vulgaris (strain DSM 19637 / Miyazaki F) (Desulfovibrio vulgaris): gatB, Aspartyl/glutamyl-tRNA(Asn/Gln) amidotransferase subunit B (B8DKV6; by sequence model)
- Nitrobacter hamburgensis (strain DSM 10229 / NCIMB 13809 / X14): gatB, Aspartyl/glutamyl-tRNA(Asn/Gln) amidotransferase subunit B (Q1QL34; by sequence model)
- Nitrobacter winogradskyi (strain ATCC 25391 / DSM 10237 / CIP 104748 / NCIMB 11846 / Nb-255): gatB, Aspartyl/glutamyl-tRNA(Asn/Gln) amidotransferase subunit B (Q3SR35; by sequence model)
- Nitrosococcus oceani (strain ATCC 19707 / BCRC 17464 / JCM 30415 / NCIMB 11848 / C-107): gatB, Aspartyl/glutamyl-tRNA(Asn/Gln) amidotransferase subunit B (Q3J9M1; by sequence model)
- Nitrosomonas europaea (strain ATCC 19718 / CIP 103999 / KCTC 2705 / NBRC 14298): gatB, Aspartyl/glutamyl-tRNA(Asn/Gln) amidotransferase subunit B (Q82T56; by sequence model)
- Nitrosomonas eutropha (strain DSM 101675 / C91 / Nm57): gatB, Aspartyl/glutamyl-tRNA(Asn/Gln) amidotransferase subunit B (Q0AFP3; by sequence model)
- Nitrosospira multiformis (strain ATCC 25196 / NCIMB 11849 / C 71): gatB, Aspartyl/glutamyl-tRNA(Asn/Gln) amidotransferase subunit B (Q2YC90; by sequence model)
- Nocardia farcinica (strain IFM 10152): gatB, Aspartyl/glutamyl-tRNA(Asn/Gln) amidotransferase subunit B (Q5YRV4; by sequence model)
- Nocardioides sp. (strain ATCC BAA-499 / JS614): gatB, Aspartyl/glutamyl-tRNA(Asn/Gln) amidotransferase subunit B (A1SMA0; by sequence model)
- Nostoc punctiforme (strain ATCC 29133 / PCC 73102): gatB, Aspartyl/glutamyl-tRNA(Asn/Gln) amidotransferase subunit B (B2J8F0; by sequence model)
- Nostoc sp. (strain PCC 7120 / SAG 25.82 / UTEX 2576): gatB, Aspartyl/glutamyl-tRNA(Asn/Gln) amidotransferase subunit B (Q8YX22; by sequence model)
- Novosphingobium aromaticivorans (strain ATCC 700278 / DSM 12444 / CCUG 56034 / CIP 105152 / NBRC 16084 / F199): gatB, Aspartyl/glutamyl-tRNA(Asn/Gln) amidotransferase subunit B (Q2G4F6; by sequence model)
- Oceanobacillus iheyensis (strain DSM 14371 / CIP 107618 / JCM 11309 / KCTC 3954 / HTE831): gatB, Aspartyl/glutamyl-tRNA(Asn/Gln) amidotransferase subunit B (Q8ES77; by sequence model)
- Oenococcus oeni (strain ATCC BAA-331 / PSU-1): gatB, Aspartyl/glutamyl-tRNA(Asn/Gln) amidotransferase subunit B (Q04DD2; by sequence model)
- Oleidesulfovibrio alaskensis (strain ATCC BAA-1058 / DSM 17464 / G20) (Desulfovibrio alaskensis): gatB, Aspartyl/glutamyl-tRNA(Asn/Gln) amidotransferase subunit B (Q30Y35; by sequence model)
- Opitutus terrae (strain DSM 11246 / JCM 15787 / PB90-1): gatB, Aspartyl/glutamyl-tRNA(Asn/Gln) amidotransferase subunit B (B1ZQN4; by sequence model)
- Orientia tsutsugamushi (strain Boryong) (Rickettsia tsutsugamushi): gatB, Aspartyl/glutamyl-tRNA(Asn/Gln) amidotransferase subunit B (A5CEC9; by sequence model)
- Orientia tsutsugamushi (strain Ikeda) (Rickettsia tsutsugamushi): gatB, Aspartyl/glutamyl-tRNA(Asn/Gln) amidotransferase subunit B (B3CQQ8; by sequence model)
- Oryza sativa subsp. indica (Rice): GATB, Glutamyl-tRNA(Gln) amidotransferase subunit B, chloroplastic/mitochondrial (A2ZF53; by sequence model)
- Oryza sativa subsp. japonica (Rice): GATB, Glutamyl-tRNA(Gln) amidotransferase subunit B, chloroplastic/mitochondrial (Q2R2Z0; by sequence model)
- Ostreococcus lucimarinus (strain CCE9901): GATB, Glutamyl-tRNA(Gln) amidotransferase subunit B, chloroplastic/mitochondrial (A4S450; by sequence model)
- Ostreococcus tauri (Marine green alga): GATB, Glutamyl-tRNA(Gln) amidotransferase subunit B, chloroplastic/mitochondrial (Q00YU3; by sequence model)
- Paenarthrobacter aurescens (strain TC1): gatB, Aspartyl/glutamyl-tRNA(Asn/Gln) amidotransferase subunit B (A1R4R2; by sequence model)
- Paraburkholderia phymatum (strain DSM 17167 / CIP 108236 / LMG 21445 / STM815) (Burkholderia phymatum): gatB, Aspartyl/glutamyl-tRNA(Asn/Gln) amidotransferase subunit B (B2JJW3; by sequence model)
- Paraburkholderia phytofirmans (strain DSM 17436 / LMG 22146 / PsJN) (Burkholderia phytofirmans): gatB, Aspartyl/glutamyl-tRNA(Asn/Gln) amidotransferase subunit B (B2T1M5; by sequence model)
- Paraburkholderia xenovorans (strain LB400): gatB, Aspartyl/glutamyl-tRNA(Asn/Gln) amidotransferase subunit B (Q146Y4; by sequence model)
- Paracoccidioides brasiliensis: Glutamyl-tRNA(Gln) amidotransferase subunit B, mitochondrial (Q208S2; by sequence model)
- Paracoccidioides brasiliensis (strain Pb18): PADG_00638, Glutamyl-tRNA(Gln) amidotransferase subunit B, mitochondrial (C1G198; by sequence model)
- Paracoccidioides lutzii (strain ATCC MYA-826 / Pb01) (Paracoccidioides brasiliensis): PAAG_01970, Glutamyl-tRNA(Gln) amidotransferase subunit B, mitochondrial (C1GTX5; by sequence model)
- Paramagnetospirillum magneticum (strain ATCC 700264 / AMB-1) (Magnetospirillum magneticum): gatB, Aspartyl/glutamyl-tRNA(Asn/Gln) amidotransferase subunit B (Q2W6Y7; by sequence model)
- Parasynechococcus marenigrum (strain WH8102): gatB, Aspartyl/glutamyl-tRNA(Asn/Gln) amidotransferase subunit B (Q7U3S3; by sequence model)
- Paulinella chromatophora (Freshwater filose amoeba): PCC_0364, Glutamyl-tRNA(Gln) amidotransferase subunit B, organellar chromatophore (B1X4D6; by sequence model)
- Pediococcus pentosaceus (strain ATCC 25745 / CCUG 21536 / LMG 10740 / 183-1w): gatB, Aspartyl/glutamyl-tRNA(Asn/Gln) amidotransferase subunit B (Q03EG6; by sequence model)
- Pelagibacter ubique (strain HTCC1062): gatB, Aspartyl/glutamyl-tRNA(Asn/Gln) amidotransferase subunit B (Q4FLQ8; by sequence model)
- Pelobacter propionicus (strain DSM 2379 / NBRC 103807 / OttBd1): gatB, Aspartyl/glutamyl-tRNA(Asn/Gln) amidotransferase subunit B (A1ATL4; by sequence model)
- Pelodictyon phaeoclathratiforme (strain DSM 5477 / BU-1): gatB, Aspartyl/glutamyl-tRNA(Asn/Gln) amidotransferase subunit B (B4SBR1; by sequence model)

These participants make up RHEA:57908: L-glutamyl-tRNA(Gln) + ATP = 5-phospho-L-glutamyl-tRNA(Gln) + ADP
Cross-references: MetaCyc RXN-20082
Comment: RHEA:57908 part of RHEA:17521 (part 2 of 3)
